CPSF6-ITCH-NUDT21-POLR2A complex

Organism: Homo sapiens

Subunits
Cleavage and polyadenylation specificity factor subunit 6 (CPSF6, UniProt Q16630). Component of the cleavage factor Im complex (CFIm) that plays a key role in pre-mRNA 3'-processing. Involved in association with NUDT21/CPSF5 in pre-MRNA 3'-end poly(A) site cleavage and poly(A) addition. CPSF6 binds to cleavage and polyadenylation RNA substrates and promotes RNA looping.
E3 ubiquitin-protein ligase Itchy homolog (ITCH, UniProt Q96J02), EC 6.3.2.-. Acts as an E3 ubiquitin-protein ligase which accepts ubiquitin from an E2 ubiquitin-conjugating enzyme in the form of a thioester and then directly transfers the ubiquitin to targeted substrates. It catalyzes 'Lys-29'-, 'Lys-48'- and 'Lys-63'-linked ubiquitin conjugation. It is involved in the control of inflammatory signaling pathways. Is an essential component of a ubiquitin-editing protein complex, comprising also TNFAIP3, TAX1BP1 and RNF11, that ensures the transient nature of inflammatory signaling pathways. Promotes the association of the complex after TNF stimulation. Once the complex is formed, TNFAIP3 deubiquitinates 'Lys-63' polyubiquitin chains on RIPK1 and catalyzes the formation of 'Lys-48'-polyubiquitin chains. This leads to RIPK1 proteasomal degradation and consequently termination of the TNF- or LPS-mediated activation of NFKB1. Ubiquitinates RIPK2 by 'Lys-63'-linked conjugation and influences NOD2-dependent signal transduction pathways. Regulates the transcriptional activity of several transcription factors, and probably plays an important role in the regulation of immune response. Ubiquitinates NFE2 by 'Lys-63' linkages and is implicated in the control of the development of hematopoietic lineages. Critical regulator of T-helper (TH2) cytokine development through its ability to induce JUNB ubiquitination and degradation (By similarity). Ubiquitinates SNX9. Ubiquitinates CXCR4 and HGS/HRS and regulates sorting of CXCR4 to the degradative pathway. It is involved in the negative regulation of MAVS-dependent cellular antiviral responses. Ubiquitinates MAVS through 'Lys-48'-linked conjugation resulting in MAVS proteasomal degradation. Involved in the regulation of apoptosis and reactive oxygen species levels through the ubiquitination and proteasomal degradation of TXNIP. Mediates the antiapoptotic activity of epidermal growth factor through the ubiquitination and proteasomal degradation of p15 BID. Targets DTX1 for lysosomal degradation and controls NOTCH1 degradation, in the absence of ligand, through 'Lys-29'-linked polyubiquitination.
Cleavage and polyadenylation specificity factor subunit 5 (NUDT21, UniProt O43809). Component of the cleavage factor Im (CFIm) complex that plays a key role in pre-mRNA 3'-processing. Involved in association with CPSF6 or CPSF7 in pre-MRNA 3'-end poly(A) site cleavage and poly(A) addition. NUDT21/CPSF5 binds to cleavage and polyadenylation RNA substrates. The homodimer mediates simultaneous sequence-specific recognition of two 5'-UGUA-3' elements within the pre-mRNA. Binds to, but does not hydrolyze mono- and di-adenosine nucleotides. May have a role in mRNA export.
DNA-directed RNA polymerase II subunit RPB1 (POLR2A, UniProt P24928), EC 2.7.7.6; 2.7.7.48. DNA-dependent RNA polymerase catalyzes the transcription of DNA into RNA using the four ribonucleoside triphosphates as substrates. Largest and catalytic component of RNA polymerase II which synthesizes mRNA precursors and many functional non-coding RNAs. Forms the polymerase active center together with the second largest subunit. Pol II is the central component of the basal RNA polymerase II transcription machinery. It is composed of mobile elements that move relative to each other. RPB1 is part of the core element with the central large cleft, the clamp element that moves to open and close the cleft and the jaws that are thought to grab the incoming DNA template. At the start of transcription, a single stranded DNA template strand of the promoter is positioned within the central active site cleft of Pol II. A bridging helix emanates from RPB1 and crosses the cleft near the catalytic site and is thought to promote translocation of Pol II by acting as a ratchet that moves the RNA-DNA hybrid through the active site by switching from straight to bent conformations at each step of nucleotide addition. During transcription elongation, Pol II moves on the template as the transcript elongates. Elongation is influenced by the phosphorylation status of the C-terminal domain (CTD) of Pol II largest subunit (RPB1), which serves as a platform for assembly of factors that regulate transcription initiation, elongation, termination and mRNA processing. Acts as a RNA-dependent RNA polymerase when associated with small delta antigen of Hepatitis delta virus, acting both as a replicate and transcriptase for the viral RNA circular genome.